Pathway: phospholipid metabolism
Organism: Pseudothermotoga lettingae (strain ATCC BAA-301 / DSM 14385 / NBRC 107922 / TMO) (Thermotoga lettingae)

Class: Lipid metabolism

Member: Phosphate acyltransferase, gene plsX (Tlet_1894), UniProt A8F8G4, EC 2.3.1.274
  a fatty acyl-[ACP] + phosphate = an acyl phosphate + holo-[ACP] [RHEA:42292]
  Location: Cytoplasm
  Evidence for the pathway: by sequence model
Member: Glycerol-3-phosphate acyltransferase, gene plsY (Tlet_1653), UniProt A8F7S3, EC 2.3.1.275
  an acyl phosphate + sn-glycerol 3-phosphate = a 1-acyl-sn-glycero-3-phosphate + phosphate [RHEA:34075]
  Location: Cell inner membrane; Multi-pass membrane protein
  Evidence for the pathway: by sequence model
